Category: ILC3
Organism: Homo sapiens
Source: CellTypist, cell subtype

Members (8):
CTAG2, FOXH1, IL4I1, IL7R, KIT, RORC, SOST, WNT16